One subsystem of González-Domenech2012_MetabolicNetwork_iCG238 (BioModels MODEL1110130000), a genome-scale metabolic model of Blattabacterium cuenoti: 8 reactions and 15 genes.

- Flavin adenine dinucleotide oxidized_C27H31N9O15P2 + Succinate_C4H4O4 <-> Flavin adenine dinucleotide reduced_C27H33N9O15P2 + Fumarate_C4H2O4 in the cytosol. succinate dehydrogenase (EC 1.3.99.1), encoded by BLBBGE_151 and BLBBGE_152 and BLBBGE_153.
- Fumarate_C4H2O4 + H2O_H2O <-> L-Malate_C4H4O5 in the cytosol. fumarase (EC 4.2.1.2), encoded by BLBBGE_536.
- L-Malate_C4H4O5 + Nicotinamide adenine dinucleotide_C21H26N7O14P2 <-> H+_H + Nicotinamide adenine dinucleotide - reduced_C21H27N7O14P2 + Oxaloacetate_C4H2O5 in the cytosol. malate dehydrogenase (EC 1.1.1.37), encoded by BLBBGE_617.
- Acetyl-CoA_C23H34N7O17P3S + H2O_H2O + Oxaloacetate_C4H2O5 -> Citrate_C6H5O7 + Coenzyme A_C21H32N7O16P3S + H+_H in the cytosol. citrate synthase (EC 2.3.3.1, 2.3.3.16, 2.3.3.3), encoded by BLBBGE_540.
- Citrate_C6H5O7 <-> Isocitrate_C6H5O7 in the cytosol. aconitase (EC 4.2.1.3), encoded by BLBBGE_017.
- Isocitrate_C6H5O7 + Nicotinamide adenine dinucleotide phosphate_C21H25N7O17P3 -> 2-Oxoglutarate + CO2_CO2 + Nicotinamide adenine dinucleotide phosphate - reduced_C21H26N7O17P3 in the cytosol. isocitrate dehydrogenase (NADP) (EC 1.1.1.42), encoded by BLBBGE_272.
- 2-Oxoglutarate + Coenzyme A_C21H32N7O16P3S + Nicotinamide adenine dinucleotide_C21H26N7O14P2 -> CO2_CO2 + Nicotinamide adenine dinucleotide - reduced_C21H27N7O14P2 + Succinyl-CoA_C25H35N7O19P3S in the cytosol. _2-Oxogluterate dehydrogenase (EC 1.2.1.52, 1.2.4.2, 1.8.1.4), encoded by (BLBBGE_596) or (BLBBGE_009) and (BLBBGE_147) or (BLBBGE_214) and (BLBBGE_597).
- ATP_C10H12N5O13P3 + Coenzyme A_C21H32N7O16P3S + Succinate_C4H4O4 <-> ADP_C10H12N5O10P2 + Phosphate_HO4P + Succinyl-CoA_C25H35N7O19P3S in the cytosol. succinyl-CoA synthetase (ADP-forming) (EC 6.2.1.5), encoded by BLBBGE_591 and BLBBGE_039.

Subsystem: Citric Acid Cycle